Target: ARL4C
Organism: Homo sapiens
Identifier: P56559
Protein name: ADP-ribosylation factor-like protein 4C

Regulation collected from pathway and interaction resources:
MYC (Myc proto-oncogene protein) inhibits ARL4C [SPIKE; PMID 17093053]
Signalling regulators without a cited paper, each activates ARL4C: IL2, KITLG [Wang]
Signalling regulators without a cited paper, each inhibits ARL4C: PHGDH [Wang]
AR (Androgen receptor) regulates transcription of ARL4C [HTRIdb; PMID 20610535]
FOXP3 (Forkhead box protein P3) regulates transcription of ARL4C [HTRIdb; PMID 20554955]
NR1H3 (Oxysterols receptor LXR-alpha) induces transcription of ARL4C [ExTRI, NTNU.Curated; PMID 21187453]
hsa-miR-26a-5p targets the mRNA of ARL4C [miRTarBase; PMID 22673513]
hsa-miR-26b-5p targets the mRNA of ARL4C [miRTarBase; PMID 22673513]
hsa-miR-302c-3p targets the mRNA of ARL4C [miRTarBase; PMID 33880033]
hsa-miR-302d targets the mRNA of ARL4C [miRTarBase; PMID 33880033]
Binding partners, no direction known: UBQLN4 [HPRD, SPIKE; PMID 16713569]

Intercellular roles and location: intracellular, plasma membrane